nek2 (ZFIN:ZDB-GENE-040426-752)
GO-CAM causal activity model. Organism: Danio rerio.

Annotated activities:
- nek2 acts causally upstream of or within retinal rod cell development [genetic interaction: PMID 24043777]